HSPD1 (heat shock protein family D (Hsp60) member 1)
Homo sapiens, PhosphoSitePlus regulatory sites

Protein type: Chaperone; Mitochondrial
UniProt: P10809

Modified sites with a known effect (1):
- S70 phosphorylation: IIEQSWGsPKVTKDG | domain Cpn60_TCP1 | function: protein conformation | note: regulates folding of ALDH2 and ACADS | PMID 34557266
